13,16,19-docosatrienoic acid
Homo sapiens, Comparative Toxicogenomics Database, MeSH C098879

Effects on cell and tissue processes:
- [3,4,5,3',4'-pentachlorobiphenyl results in decreased unsaturated fatty acid biosynthetic process] which results in decreased abundance of 13,16,19-docosatrienoic acid, in Liver, Cell Line (PMID 29947894)
